MNXR109295: reaction in the MetaNetX namespace

Reaction: 6-oxoprostaglandin E1 + Reduced acceptor = 6-oxoprostaglandin F1alpha + Acceptor
Not balanced or not checked.
Compounds:
- 6-oxoprostaglandin E1 (MNXM10389; chebi:28269), C20H32O6, charge 0, SMILES CCCCC[C@H](O)/C=C/[C@H]1[C@H](O)CC(=O)[C@@H]1CC(=O)CCCCC(=O)O
- Reduced acceptor (MNXM1102419; keggC:C00030)
- 6-oxoprostaglandin F1alpha (MNXM1103704; chebi:28158), C20H34O6, charge 0, SMILES CCCCC[C@H](O)/C=C/[C@@H]1[C@@H](CC(=O)CCCCC(=O)O)[C@@H](O)C[C@H]1O
- Acceptor (MNXM8975; keggC:C00028)

The same reaction in each source database:
- KEGG R05059: 6-Keto-prostaglandin F1alpha + Acceptor <=> 6-Keto-prostaglandin E1 + Reduced acceptor
